Proposed roles of Msi1-like (MSIL) proteins as regulators of the nutrient- and stress-sensing signaling pathways in fungi
Msi1-Like (MSIL) Proteins in Fungi. Dong-Hoon Yang, et al. Mycobiology. 2013 Mar;41(1):1-12. PMC3627964, Fig. 2

The proposed roles of Msi1-like (MSIL) proteins as regulators of the nutrient- and stress-sensing signaling pathways in fungi. In Saccharomyces cerevisiae, Cac3/Msi1 likely acts downstream of protein kinase A (PKA) in the presence of functional Bcy1. In response to certain environmental cues (such as glucose addition), adenylyl cyclase (Cyr1/Cdc35) is activated by either activated GTP-bound Ras proteins or activated GTP-bound Gpa2 Ga subunit through the Gpr1 G-protein coupled receptor (GPCR) to produce cAMP, which is a secondary messenger. Synthesized cAMP either is degraded to AMP by phosphodiesterases (Pde1/2) as a negative feedback regulation or binds to the regulatory subunit (Bcy1) of PKA, which normally suppresses the activation of the catalytic subunits (Tpk1/2/3) of PKA. Released and activated Tpks, which have redundant and unique roles, phosphorylate or activate diverse target genes. Downstream of PKA, nitrogen permease reactivator 1 (Npr1) activates downstream effector proteins, mediating heat shock sensitivity or stabilization of nutrient transporters, which otherwise are degraded by ubiquitination. Cac3/Msi1 normally sequesters Npr1 and inhibits its activation. At this step, it is unclear how Bcy1 acts on the Cac3/Msi1 (depicted as dotted arrow). Activated PKA also phosphorylates and inhibits yet another kinase 1 (Yak1), which antagonizes the Ras/cAMP signaling, although the YAK1 transcription itself is also activated by PKA, perhaps as an autoregulatory loop. Interestingly, Yak1 stabilizes the interaction between Cac1 and Cac3/Msi1 in the nucleus without affecting other CAF-1 interactions. Under non-fermentable carbon sources, Yak1 inhibits the nuclear localization of Cac3/Msi1 without phosphorylation, whereas Yak1 phosphorylates a nuclear-localized Bcy1 and facilitates its export to the cytoplasm. Conversely, Msi1 can also control Yak1. Overexpression of YAK1 confers growth arrest only in the presence of Msi1. In Cryptococcus neoformans, however, the regulatory mechanism of the Msl1 MSIL protein in terms of the Ras and cAMP/PKA pathways is rather different from that in S. cerevisiae. First, the Ras signaling pathway is less functionally connected to the cAMP pathway and instead governs thermotolerance and other stress-related phenotypes by controlling an additional GTPase protein Cdc42 and a Cdc24 guanine nucleotide exchange factor protein. All of the Msl1-related phenotypes appear to be independent from the Ras-signaling pathways. Second, there is no evidence showing that Msl1 acts downstream of PKA in C. neoformans. In fact, the negative role of Msl1 in melanin and mating efficiency is abolished by the loss of Cac1, indicating that Msl1 may act on Cac1 or its upstream factors (depicted dotted lines). In C. neoformans, Yak1-like or Npr1-like kinases have not been identified or functionally characterized. Therefore, physical and functional relationships between Msl1 and other PKA downstream kinases remain to be elucidated in future studies (in gray symbols and dotted arrows). CAF-1, chromatin assembly factor 1. Zds1, zillion different screens 1.

Candidate Homo sapiens genes, from OCR of the figure and alias matching: CDC42, MSL1, MSI1, NPR1
